Organism: Tropheryma whipplei (strain TW08/27) (Whipple's bacillus)

Member: Lipoprotein signal peptidase, gene lspA (TW250), UniProt Q83I41, EC 3.4.23.36
  Release of signal peptides from bacterial membrane prolipoproteins. Hydrolyzes -Xaa-Yaa-Zaa-|-(S,diacylglyceryl)Cys-, in which Xaa is hydrophobic (preferably Leu), and Yaa (Ala or Ser) and Zaa (Gly or Ala) have small, neutral side chains.
  Location: Cell membrane; Multi-pass membrane protein
  Evidence for the pathway: by sequence model

Pathway: lipoprotein biosynthesis (signal peptide cleavage) (protein modification) in Tropheryma whipplei (strain TW08/27) (Whipple's bacillus).
